EC 1.3.8.7: medium-chain acyl-CoA dehydrogenase (BRENDA) (part 4 of 4)
Reaction: a medium-chain acyl-CoA + electron-transfer flavoprotein = a medium-chain trans-2,3-dehydroacyl-CoA + reduced electron-transfer flavoprotein

Koster, K.L.; Sturm, M.; Herebian, D.; Smits, S.H.; Spiekerkoetter, U. Functional studies of 18 heterologously expressed medium-chain acyl-CoA dehydrogenase (MCAD) variants (2014), J. Inherit. Metab. Dis., 37, 917-928 .
Organisms: Homo sapiens
Protein: ACADM (P11310)
Variants: A293E less than 5% residual octanoyl-CoA oxidation activity; D221N less than 5% residual octanoyl-CoA oxidation activity; D320Y less than 5% residual octanoyl-CoA oxidation activity; delT125, E126 less than 5% residual octanoyl-CoA oxidation activity; E18K about 47% residual octanoyl-CoA oxidation activity; F194S less than 5% residual octanoyl-CoA oxidation activity; G242R less than 5% residual octanoyl-CoA oxidation activity; I208T about 5% residual octanoyl-CoA oxidation activity; K153T less than 5% residual octanoyl-CoA oxidation activity; K276X less than 5% residual octanoyl-CoA oxidation activity; K304E less than 5% residual octanoyl-CoA oxidation activity; M303V less than 5% residual octanoyl-CoA oxidation activity; N354K about 8% residual octanoyl-CoA oxidation activity; R6H about 45% residual octanoyl-CoA oxidation activity; V247A less than 5% residual octanoyl-CoA oxidation activity; Y312S about 8% residual octanoyl-CoA oxidation activity; Y394X less than 5% residual octanoyl-CoA oxidation activity; Y42H about 22% residual octanoyl-CoA oxidation activity
Cloning: expression in Escherichia coli
Application: medicine cloning and functional characterization of mutations with unknown clinical relevance identified in asymptomatic newborns. Eighteen of these mutations were separately cloned into the human ACADM and functionally characterized
Temperature Stability [°C]: 37 60 min, bout 20% resudal activity; 41 30 min, bout 20% resudal activity

Guzik, M.W.; Narancic, T.; Ilic-Tomic, T.; Vojnovic, S.; Kenny, S.T.; Casey, W.T.; Duane, G.F.; Casey, E.; Woods, T.; Babu, R.P.; Nikodinovic-Runic, J.; OConnor, K.E. Identification and characterization of an acyl-CoA dehydrogenase from Pseudomonas putida KT2440 that shows preference towards medium to long chain length fatty acids (2014), Microbiology, 160, 1760-1771 .
Organisms: Pseudomonas putida, Pseudomonas putida KT 2240
Protein: PP_2437 (Q88K54), PP_2048 (Q88L87), PP_2039 (Q88L96), fadE (Q88LN6) [Pseudomonas putida, Pseudomonas putida KT 2240]
Substrates and products: decanoyl-CoA + electron transfer flavoprotein -> decenoyl-CoA + reduced electron transfer flavoprotein [Pseudomonas putida, Pseudomonas putida KT 2240]; dodecanoyl-CoA + electron transfer flavoprotein -> dodecenoyl-CoA + reduced electron transfer flavoprotein (preferred substrate) [Pseudomonas putida, Pseudomonas putida KT 2240]; enzyme shows a preference towards esters of even chain length and very low activity with C3C9 acyl-CoA esters as substrates [Pseudomonas putida, Pseudomonas putida KT 2240]; tetradecanoyl-CoA + electron transfer flavoprotein -> tetradecenoyl-CoA + reduced electron transfer flavoprotein [Pseudomonas putida, Pseudomonas putida KT 2240]
Cofactors: FAD [Pseudomonas putida]
Function: physiological function (genome sequence reveals 21 putative acyl-CoA dehydrogenases. A mutant with insertionally inactivated isoform PP_1893 grows and accumulates medium chain length polyhydroxyalkanoate on a range of fatty acids as the sole source of carbon and energy) [Pseudomonas putida]; physiological function (genome sequence reveals 21 putative acyl-CoA dehydrogenases. A mutant with insertionally inactivated isoform PP_2039 grows and accumulates medium chain length polyhydroxyalkanoate on a range of fatty acids as the sole source of carbon and energy) [Pseudomonas putida]; physiological function (genome sequence reveals 21 putative acyl-CoA dehydrogenases. A mutant with insertionally inactivated isoform PP_2048 grows and accumulates medium chain length polyhydroxyalkanoate on a range of fatty acids as the sole source of carbon and energy) [Pseudomonas putida]
Subunits: x * 46000, SDS-PAGE [Pseudomonas putida]
pH optimum: 6.5-7 [Pseudomonas putida]
Temperature optimum: 30 °C [Pseudomonas putida]
Cloning: expression in Escherichia coli [Pseudomonas putida]
Names used: FadE [Pseudomonas putida]; PP_1893 [Pseudomonas putida]; PP_2039 [Pseudomonas putida]; PP_2048 [Pseudomonas putida]; PP_2437 [Pseudomonas putida]

Touw, C.M.; Smit, G.P.; Niezen-Koning, K.E.; Bosgraaf-de Boer, C.; Gerding, A.; Reijngoud, D.J.; Derks, T.G. In vitro and in vivo consequences of variant medium-chain acyl-CoA dehydrogenase genotypes (2013), Orphanet J. Rare Dis., 8, 43 .
Organisms: Homo sapiens
Application: medicine (analysis of variant enzymes identified in newborns. Enzyme analyses with hexanoyl-CoA, hexanoyl-CoA + butanoyl-CoA, and phenylpropionyl-CoA show significantly higher residual medium-chain acyl-CoA dehydrogenase activities in subjects with variant ACADM genotypes when compared to patients with classical ACADM genotypes. After prolonged fasting no hypoglycaemia is observed. Increasing concentrations of free fatty acids indicate lipolysis, and ketone body concentrations are sufficient for blood glucose concentrations in 5 out of 6 subjects. Phenylpropionic acid loading demonstrates in vivo residual enzyme activity in all studied subjects)
Names used: ACADM

Jank, J.M.; Maier, E.M.; Reiss, D.D.; Haslbeck, M.; Kemter, K.F.; Truger, M.S.; Sommerhoff, C.P.; Ferdinandusse, S.; Wanders, R.J.; Gersting, S.W.; Muntau, A.C. The domain-specific and temperature-dependent protein misfolding phenotype of variant medium-chain acyl-CoA dehydrogenase (2014), PLoS ONE, 9, e93852 .
Organisms: Homo sapiens
Protein: ACADM (P11310)
Variants: A52V (mutation identified in a newborn. Mutatio lowers the temperature threshold at which loss-of-function occurs); D266G (mutation identified in a newborn. Mutatio lowers the temperature threshold at which loss-of-function occurs); K329E (mutation identified in a newborn. Mutatio lowers the temperature threshold at which loss-of-function occurs); R206C (mutation identified in a newborn. Mutatio lowers the temperature threshold at which loss-of-function occurs); R334K (mutation identified in a newborn. Mutatio lowers the temperature threshold at which loss-of-function occurs); R413S (mutation identified in a newborn. Mutatio lowers the temperature threshold at which loss-of-function occurs); Y158H (mutation identified in a newborn. Mutatio lowers the temperature threshold at which loss-of-function occurs); Y67H (mutation identified in a newborn. Mutatio lowers the temperature threshold at which loss-of-function occurs)
Thermal stability: 44.5 °C (melting temperature, mutant Y158H); 50 °C (melting temperature, mutant R206C); 52 °C (melting temperature, mutant A52V); 52 °C (melting temperature, mutant R413S); 52.5 °C (melting temperature, mutant Y67H); 53.5 °C (melting temperature, mutant D266G); 53.5 °C (melting temperature, mutant R334K); 54 °C (melting temperature, mutant K329E); 56.5 °C (melting temperature, wild-type)
Application: medicine (mutations in the ACADM gene identified in newborn lower the temperature threshold at which loss-of-function occurs. Increased temperature as it occurs during intercurrent infections, significantly increases the risk of further conformational derangement and loss of function of the enzyme, explaining the life-threatening clinical courses observed during fever episodes)